Pathway figure: Schematic depiction of the antiviral RNA silencing pathway with differentially expressed genes (DEGs) encoding proteins that function in antiviral defence
Paper: Molecular insights into Cassava brown streak virus susceptibility and resistance by profiling of the early host response. Ravi B. Anjanappa, et al. Mol Plant Pathol. 2018 Feb;19(2):476-489. PMC6638049, F4
Text mining of the figure suggests these Homo sapiens genes: AGO2

Caption: Schematic depiction of the antiviral RNA silencing pathway with differentially expressed genes (DEGs) encoding proteins that function in antiviral defence. Genes significantly regulated in variety 60444 after inoculation are shown together with their mRNA fold change based on RNA‐sequencing (RNA‐seq) analysis. These genes were not regulated in variety KBH 18/2006. DCL2, DICER‐LIKE 2; AGO5, ARGONAUTE 5; AGO2, ARGONAUTE 2; RDR1, RNA‐DEPENDENT RNA POLYMERASE 1; SGS3, SUPPRESSOR OF GENE SILENCING 3; SDE5, SILENCING DEFECTIVE 5; RISC, RNA‐induced silencing complex.
